A KEGG ortholog group

Pathways:
* cAMP signaling pathway (map04024)
* Neuroactive ligand-receptor interaction (map04080)
* Circadian entrainment (map04713)
* map04900 (map04900)
* Insulin secretion (map04911)
* Renin secretion (map04924)

Functional classification:
* KEGG Orthology (KO) > Brite Hierarchies > Protein families: signaling and cellular processes > G protein-coupled receptors
* G protein-coupled receptors > Secretin receptor family > Gut peptide > Vasoactive intestinal polypeptide (VIP) and pituitary adenyl cyclase-activating peptide (PACAP)

This ortholog is pituitary adenylate cyclase-activating polypeptide type I receptor.
KEGG ortholog K04587
Symbol: ADCYAP1R1, PACAPRI

Genes in model organisms:
* Homo sapiens (human): ADCYAP1R1
* Mus musculus (house mouse): Adcyap1r1
* Rattus norvegicus (rat): Adcyap1r1
* Danio rerio (zebrafish): adcyap1r1a, adcyap1r1b

Cross-references:
* GO: 0004999
* TC: 9.A.14.4.8

References:
* Ogi K et al. Molecular cloning and functional expression of a cDNA encoding a human pituitary adenylate cyclase activating polypeptide receptor. Biochem Biophys Res Commun 196:1511-21 (1993) PMID:7902709
